HSD17B2: innate immunity interactions
Curated in InnateDB. Organism: Homo sapiens.

- HSD17B2 interacts with EGR1 (physical association; HSD17B2 dna). chromatin immunoprecipitation assay, prostate cancer cell line, PMID 19032775
- HSD17B2 interacts with HNF4A (physical association; HSD17B2 dna). chromatin immunoprecipitation assays, hepatocyte, liver, PMID 14988562